Reaction: CDP + 1,4-Dithiothreitol <-> H2O + dCDP + Oxidized dithiothreitol (SABIO-RK)

Pyrococcus furiosus: ribonucleoside-diphosphate reductase (EC 1.17.4.1), rnr (E7FHX6). Source: Ribonucleotide reductase in the archaeon Pyrococcus furiosus: a critical enzyme in the evolution of DNA genomes? (PMID 9012808).
  - CDP + 1,4-Dithiothreitol => Oxidized dithiothreitol + H2O + dCDP; cofactor Coenzyme B12; 80 °C; concentration(Coenzyme B12) 0 to 5e-06 M, concentration(1,4-Dithiothreitol) 0.04 M, concentration(CDP) 0.001 M, Km(Coenzyme B12) 1e-06 M
  - 1,4-Dithiothreitol + CDP => dCDP + Oxidized dithiothreitol + H2O; cofactor Coenzyme B12; 80 °C; concentration(Coenzyme B12) 5e-06 M, Km(1,4-Dithiothreitol) 0.002 M, concentration(1,4-Dithiothreitol) 0 to 0.04 M, concentration(CDP) 0.001 M
  - 1,4-Dithiothreitol + CDP => dCDP + Oxidized dithiothreitol + H2O; cofactor Coenzyme B12; 80 °C; concentration(1,4-Dithiothreitol) 0.04 M, Km(CDP) 7e-05 M, concentration(CDP) 0 to 0.001 M, concentration(Coenzyme B12) 5e-06 M
Streptococcus pyogenes: ribonucleoside-diphosphate reductase (EC 1.17.4.1). Source: NrdI essentiality for class Ib ribonucleotide reduction in Streptococcus pyogenes (PMID 18502861).
  - CDP + 1,4-Dithiothreitol => dCDP + Oxidized dithiothreitol + H2O; activated by dATP; recombinant; pH 8, 29 °C; Km(CDP) 0.00034 M, concentration(CDP) 0 to 0.002 M, concentration(dATP) 0.0002 M, concentration(1,4-Dithiothreitol) 0.03 M, unknown(dATP) 1.1e-06 M, concentration(unknown compound) 1.2e-06 M, concentration(unknown compound) 5e-06 M